# Formate dehydrogenase, cytochrome b556(fdo) subunit (fdoI, b3892, UniProt P0AEL0); also called Aerobic formate dehydrogenase cytochrome b556 subunit, FDH-Z subunit gamma, Formate dehydrogenase-O subunit gamma

Organism: Escherichia coli K-12 MG1655
Location: Cell inner membrane; Multi-pass membrane protein
General function: Involved in respiratory electron transport chain
Specific function: Allows to use formate as major electron donor during aerobic respiration. Subunit gamma is probably the cytochrome b556(FDO) component of the formate dehydrogenase

## Pathways
Glyoxylate and dicarboxylate metabolism (ec00630); N-oxide electron transfer (PW001889); dimethyl sulfoxide electron transfer (PW001892)

## Reactions
Formic acid + menaquinone-8 + Electron + Hydrogen ion => Carbon dioxide + Hydrogen ion + Menaquinol 8

## Metabolites
Carbon dioxide; Formic acid; Hydrogen ion; Menaquinol 8; NAD; NADH; Ubiquinol-8; Ubiquinone-8

## Gene Ontology
Component: cell part; formate dehydrogenase complex; integral to membrane; intrinsic to membrane; macromolecular complex; membrane; membrane part; protein complex
Function: catalytic activity; electron carrier activity; formate dehydrogenase activity; oxidoreductase activity; oxidoreductase activity, acting on the aldehyde or oxo group of donors; oxidoreductase activity, acting on the aldehyde or oxo group of donors, NAD or NADP as acceptor
Process: cellular metabolic process; cellular respiration; electron transport chain; energy derivation by oxidation of organic compounds; generation of precursor metabolites and energy; metabolic process; respiratory electron transport chain

## References
PMID 8522521, PMID 9852007, PMID 9278503, PMID 15919996, PMID 16738553, PMID 8346018